Betalain biosynthesis: steps and enzymes across species

Class: Pigment biosynthesis. Curated in 4 organisms.

Members:
- 4,5-DOPA dioxygenase extradiol (EC 1.13.11.29), 3 proteins: L-dopa + O2 = 4-(L-alanin-3-yl)-2-hydroxy-cis,cis-muconate 6-semialdehyde + H(+)
- 4,5-DOPA dioxygenase extradiol 1 (EC 1.13.11.29), 2 proteins: L-dopa + O2 = 4-(L-alanin-3-yl)-2-hydroxy-cis,cis-muconate 6-semialdehyde + H(+)
- Cytochrome P450 76AD1 (EC 1.14.-.-), 1 protein
- Inactive cytochrome P450 76AD1, 1 protein
- DOPA 4,5-dioxygenase (EC 1.14.99.-), 1 protein
